Regulon: PerR regulon
Organism: Lactobacillus fermentum IFO 3956
Source: RegPrecise 3
Regulator type: Transcription factor
Regulation mode: repressor
Size: 6 genes in 4 operons
Method: comparative genomics reconstruction; positions are relative to the first gene's start codon
Biological process: Manganese homeostasis; Oxidative stress response; Iron homeostasis
Effector: Iron ion, (Fe2+); Manganese ion, (Mn2+); Hydrogen peroxide
Regulator family: FUR
Regulator locus tag: LAF_1362
Regulog: PerR - Lactobacillaceae

Regulated operons:
Operon ahpC-ahpF
  Site: TGATAATCGTTCTAA at -32 (score 5)
  ahpC (LAF_0409): Alkyl hydroperoxide reductase protein C (EC 1.6.4.-)
  ahpF (LAF_0410): Alkyl hydroperoxide reductase protein F (EC 1.6.4.-)
Operon ycnB
  Sites: TTATAATCATTTTAA at -109 (score 5.3); TTATAAGTTTTCTAA at -30 (score 4.8)
  ycnB (LAF_1361): Predicted permease
Operon pcl2-pcl1
  Sites: TTAGAATTCTTCTAA at -103 (score 5.3); TTATAATGGTTCTAA at -39 (score 5.7)
  pcl2 (LAF_1546): Predicted membrane protein
  pcl1 (LAF_1545): Predicted membrane protein
Operon perR
  Site: TTAAAATGATTATAA at -27 (score 5.6)
  perR (LAF_1362): Peroxide stress response transcriptional regulator PerR, Fur family
